Rfx4 (MGI:MGI:1918387)
Organism: Mus musculus
Type: Gene Ontology causal activity model

Annotated activities:
- Rfx4 has chromatin binding; input Cx3cl1 [PMID 16893423]
- Rfx4 acts causally upstream of or within negative regulation of smoothened signaling pathway (part of spinal cord dorsal/ventral patterning; occurs in future spinal cord) [PMID 19887680]
- Rfx4 acts causally upstream of or within telencephalon development (occurs in telencephalon) [PMID 19887680]
- Rfx4 acts causally upstream of or within regulation of transcription by RNA polymerase II (input Cx3cl1) [PMID 18218630]
- Rfx4 acts causally upstream of or within regulation of protein processing (input Gli3) [PMID 19887680]
- Rfx4 acts causally upstream of or within midbrain development (results in development of midbrain roof plate) [PMID 12925582]
- Rfx4 acts causally upstream of or within forebrain development (results in development of diencephalon roof plate) [PMID 12925582]
- Rfx4 acts causally upstream of or within positive regulation of transcription by RNA polymerase II (input Cx3cl1) [PMID 16893423, PMID 18218630]
- Rfx4 acts causally upstream of or within cerebellar cortex morphogenesis [PMID 12925582]
- Rfx4 acts causally upstream of or within negative regulation of smoothened signaling pathway (part of spinal cord dorsal/ventral patterning; occurs in telencephalon) [PMID 19887680]
- Rfx4 acts causally upstream of or within cilium assembly (occurs in neural tube floor plate; occurs in neurectodermal cell) [PMID 19887680]
- Rfx4 acts causally upstream of or within dorsal spinal cord development (results in development of spinal cord roof plate) [PMID 12925582]
- Rfx4 has protein binding; input Mlf2 [PMID 18218630]
- Rfx4 has protein binding; input Gps2 [PMID 18218630]
- Rfx4 has protein binding; input Psmd2 [PMID 18218630]
- Rfx4 has protein binding; input Fbf1 [PMID 18218630]
- Rfx4 has protein binding; input Zbtb1 [PMID 18218630]
Other statements:
- Rfx4 (located in nucleus (part of brain)) [PMID 18218630]
- Rfx4 (located in nucleus) [PMID 16893423]